Dithionitrobenzoic Acid
Rattus norvegicus, Comparative Toxicogenomics Database, MeSH D004228

Interactions in context:
- Cadmium Chloride promotes the reaction [Dithionitrobenzoic Acid inhibits the reaction [2-chloro-N(6)cyclopentyladenosine binds to ADORA1 protein]] (PMID 10413299)
- Dithionitrobenzoic Acid inhibits the reaction [2-chloro-N(6)cyclopentyladenosine binds to ADORA1 protein] (PMID 10413299)
- Dithionitrobenzoic Acid promotes the reaction [Cadmium Chloride inhibits the reaction [2-chloro-N(6)cyclopentyladenosine binds to ADORA1 protein]] (PMID 10413299)
- [Dithiothreitol co-treated with Dithionitrobenzoic Acid] inhibits the reaction [2-chloro-N(6)cyclopentyladenosine binds to ADORA1 protein] (PMID 10413299)
- Dithiothreitol inhibits the reaction [Dithionitrobenzoic Acid inhibits the reaction [2-chloro-N(6)cyclopentyladenosine binds to ADORA1 protein]] (PMID 10413299)
- Dithionitrobenzoic Acid inhibits the reaction [PTGR1 protein results in increased reduction of 10-nitro-oleic acid analog] (PMID 23878198)
- Dithionitrobenzoic Acid inhibits the reaction [PTGR1 protein results in increased reduction of 15-ketoprostaglandin E2] (PMID 23878198)
- [Dinitrochlorobenzene binds to TXNRD1 protein] inhibits the reaction [TXNRD1 protein results in increased reduction of Dithionitrobenzoic Acid] (PMID 20457604)
- Dithionitrobenzoic Acid inhibits the reaction [[TXNRD1 protein co-treated with NADP] results in increased abundance of Superoxides] (PMID 20457604)
- Ferrous Compounds inhibits the reaction [TXNRD1 protein results in increased reduction of Dithionitrobenzoic Acid] (PMID 20457604)
- TXNRD1 protein results in increased reduction of Dithionitrobenzoic Acid (PMID 20457604)
